alkyl pyrones, resorcylic acids, and resorcinols biosynthetic gene cluster (FunBGCs FBGC00502)

Organism: Botrytis cinerea B05.10
Core enzymes: T3PKS

Genes, in cluster order
- BPKS (BCIN_13g02130; XP_001555327.1): type III polyketide synthase BPKS

References: PMID 22945364, doi:10.1039/c2mb25282a